Pathway figure: Non-Alcoholic Fatty Liver Disease in HIV/HBV Patients – a Metabolic Imbalance Aggravated by Antiretroviral Therapy and Perpetuated by the Hepatokine/Adipokine Axis Breakdown
Paper: Non-Alcoholic Fatty Liver Disease in HIV/HBV Patients – a Metabolic Imbalance Aggravated by Antiretroviral Therapy and Perpetuated by the Hepatokine/Adipokine Axis Breakdown. Simona Alexandra Iacob, et al. Front Endocrinol (Lausanne). 2022;13:814209. PMC8959898, F1
Candidate Homo sapiens genes, from OCR of the figure and alias matching: TLR4, TNF, CHAD, IL6, PPARA, FGF21, IL10, CD14, MTOR
Candidate Mus musculus genes, from OCR of the figure and alias matching: Hc, Tlr4, Tnf, Ad, Chad, Il6, Ppara, Fgf21, Il10, Cd14, Mtor, Gh

Caption: A concise representation of the hepatokines and adipokines presented in the article and their implications in the pathogenesis of non-alcoholic fatty liver disease according to the current studies. The diagram indicates the effect of hepatokines (FGF21, selenoprotein P, fetuin A, chemerin) and of the adipokines (visfatin, resistin, adiponectin, ghrelin), against the mechanisms that drive the pathogenesis of NAFLD, namely steatosis, inflammation, fibrosis and insulin resistance and also against the development of the metabolic syndrome, namely adipogenesis, inflammation and insulin resistance. The diagram depicts the following processes: a. The effects of organokines on liver inflammation: visfatin, chemerin, leptin, resistin, fetuin A activate the NF-kB and TNF-α/IL6 pathway and induce a proinflammatory effect mediated by Kuppfer cells (KCs). The previous organokines exhibit high concentrations in NAFLD. By comparison, adiponectin, FGF21 and ghrelin exert an anti-inflammatory effect. b. The effects of organokines on liver fibrosis: visfatin, chemerin, leptin, selenoprotein P mediate the release of TGF-β in hepatic stelatte cells (HSCs), while adiponectin and FGF21 exert an antifibrotic effect. c. The additive effect of organokines against the evolution of the metabolic syndrome: visfatin, chemerin and leptin promote the metabolic syndrome through their proinflammatory and proadipogenic effect, as well as through their role in the aggravation of insulin resistance. On the other hand, adiponectin and FGF21 play a protective role against the metabolic syndrome. Organokines can stimulate each other (e.g: adiponectin and leptin with FGF21) or inhibit each other (e.g: fetuin A, leptin, selenoprotein P, resistin with adiponectin). Organokines synthesized predominantly in the liver are presented in brown and those synthesized predominantly in the adipose tissue are presented in yellow. The correlations between these different organokines are shown in blue. The serum concentrations of these organokines in NAFLD (high or low) are represented by arrows. Vi, visfatin; Re, resistin; Fe, fetuin A; Le, leptin; Ch, chemerin; Ad, adiponectin; Gh, ghrelin; SeP, selenoprotein; Re, resistin; Mf, macrophage; HC, hepatic cell; receptor.
